(Gal)4(Glc)1(GlcNAc)3(LFuc)1(Cer)1 (cpd21569) in ModelSEED biochemistry

KEGG G00084

Formed in:
- GDP-L-fucose + nLc8Cer <=> GDP + (Gal)4(Glc)1(GlcNAc)3(LFuc)1(Cer)1 (rxn39596)
Consumed in:
- GDP-L-fucose + (Gal)4(Glc)1(GlcNAc)3(LFuc)1(Cer)1 <=> GDP + (Gal)4(Glc)1(GlcNAc)3(LFuc)2(Cer)1 (rxn39658)